Reactions recorded in ECMDB (Escherichia coli K-12 MG1655)

CDP-DG(19:0cycv8c/16:1(9Z)) + L-Serine => PS(19:0cycv8c/16:1(9Z)) + Cytidine monophosphate + Hydrogen ion (PW_R005244)
CDP-DG(17:0cycw7c/16:1(9Z)) + L-Serine => PS(17:0cycw7c/16:1(9Z)) + Cytidine monophosphate + Hydrogen ion (PW_R005251)
CDP-DG(19:0cycv8c/17:0cycw7c) + L-Serine => PS(19:0cycv8c/17:0cycw7c) + Cytidine monophosphate + Hydrogen ion (PW_R005254)
CDP-DG(19:0cycv8c/19:0cycv8c) + L-Serine => PS(19:0cycv8c/19:0cycv8c) + Cytidine monophosphate + Hydrogen ion (PW_R005267)
CDP-DG(17:0cycw7c/18:1(9Z)) + L-Serine => PS(17:0cycw7c/18:1(9Z)) + Cytidine monophosphate + Hydrogen ion (PW_R005278)
Phosphoribosyl pyrophosphate + Xanthine <=> Pyrophosphate + Xanthylic acid (R02142; PMID 22102590, 21988831)
an L-1-phosphatidylserine + Hydrogen ion => Carbon dioxide + an L-1-phosphatidylethanolamine (PW_R003118)
PS(14:0/14:0) + Hydrogen ion => PE(14:0/14:0) + Carbon dioxide (PW_R003159)
PS(14:0/16:0) + Hydrogen ion => Carbon dioxide + PE(14:0/16:0) (PW_R003162)
PS(14:0/16:1(9Z)) + Hydrogen ion => Carbon dioxide + PE(14:0/16:1(9Z)) (PW_R003165)
PS(14:0/17:0) + Hydrogen ion => Carbon dioxide + PE(14:0/17:0) (PW_R003168)
PS(14:0/18:1(11Z)) + Hydrogen ion => Carbon dioxide + PE(14:0/18:1(11Z)) (PW_R003170)
PS(14:0/19:0) + Hydrogen ion => Carbon dioxide + PE(14:0/19:0) (PW_R003172)
PS(16:0/14:0) + Hydrogen ion => PE(16:0/14:0) + Carbon dioxide (PW_R003175)
PS(16:0/16:0) + Hydrogen ion => PE(16:0/16:0) + Carbon dioxide (PW_R003178)
PS(16:0/16:1(9Z)) + Hydrogen ion => Carbon dioxide + PE(16:0/16:1(9Z)) (PW_R003181)
Adenosine triphosphate + L-Glutamate => ADP + L-Glutamic acid 5-phosphate (PMID 22102590, 21988831)
PS(16:0/17:0) + Hydrogen ion => Carbon dioxide + PE(16:0/17:0) (PW_R003183)
PS(16:0/18:1(11Z)) + Hydrogen ion => Carbon dioxide + PE(16:0/18:1(11Z)) (PW_R003186)
PS(16:0/19:0) + Hydrogen ion => Carbon dioxide + PE(16:0/19:0) (PW_R003188)
PS(16:1(9Z)/14:0) + Hydrogen ion => Carbon dioxide + PE(16:1(9Z)/14:0) (PW_R003191)
PS(16:1(9Z)/16:0) + Hydrogen ion => Carbon dioxide + PE(16:1(9Z)/16:0) (PW_R003194)
PS(16:1(9Z)/16:1(9Z)) + Hydrogen ion => PE(16:1(9Z)/16:1(9Z)) + Carbon dioxide (PW_R003196)
PS(16:1(9Z)/18:1(11Z)) + Hydrogen ion => PE(16:1(9Z)/18:1(11Z)) + Carbon dioxide (PW_R003198)
PS(17:0/14:0) + Hydrogen ion => PE(17:0/14:0) + Carbon dioxide (PW_R003200)
PS(17:0/16:0) + Hydrogen ion => PE(17:0/16:0) + Carbon dioxide (PW_R003202)
PS(17:0/17:0) + Hydrogen ion => Carbon dioxide + PE(17:0/17:0) (PW_R003204)
L-Glutamic acid 5-phosphate + Hydrogen ion + NADPH => L-Glutamic-gamma-semialdehyde + NADP + Phosphate (PMID 21988831)
PS(18:1(11Z)/14:0) + Hydrogen ion => Carbon dioxide + PE(18:1(11Z)/14:0) (PW_R003208)
PS(18:1(11Z)/16:0) + Hydrogen ion => PE(18:1(11Z)/16:0) + Carbon dioxide (PW_R003211)
PS(18:1(11Z)/16:1(9Z)) + Hydrogen ion => Carbon dioxide + PE(18:1(11Z)/16:1(9Z)) (PW_R003213)
Hydrogen ion + PS(18:1(11Z)/18:1(11Z)) => Carbon dioxide + PE(18:1(11Z)/18:1(11Z)) (PW_R003216)
Hydrogen ion + PS(19:0/14:0) => Carbon dioxide + PE(19:0/14:0) (PW_R003218)
Hydrogen ion + PS(19:0/16:0) => Carbon dioxide + PE(19:0/16:0) (PW_R003220)
Hydrogen ion + PS(19:0/19:0) => Carbon dioxide + PE(19:0/19:0) (PW_R003225)
Hydrogen ion + PS(18:0/18:0) => PE(18:0/18:0) + Carbon dioxide (PW_R003742)
PS(22:6(4Z,7Z,10Z,13Z,16Z,19Z)/18:2(9Z,12Z)) + Hydrogen ion => Carbon dioxide + PE(22:5(7Z,10Z,13Z,16Z,19Z)/18:2(9Z,12Z)) (PW_R003810)
PS(19:iso/18:1(9Z)) + Hydrogen ion => PE(18:1(9Z)/18:0) + Carbon dioxide (PW_R003822)
PS(18:1(9Z)/18:0) + Hydrogen ion => Carbon dioxide + PE(18:1(11Z)/17:0) (PW_R003831)
PS(14:0/18:0) + Hydrogen ion => Carbon dioxide + PE(14:0/17:0cycw7c) (PW_R003853)
Water + PS(15:0/19:iso) => Carbon dioxide + PE(15:0/17:0cycw7c) (PW_R003857)
PS(15:0/19:iso) + Hydrogen ion => PE(15:0/17:0cycw7c) + Coenzyme A (PW_R003858)
PS(14:0/17:0) + Hydrogen ion => PE(14:0/16:0) + Carbon dioxide (PW_R003861)
PS(14:0/17:0) + Hydrogen ion => PE(14:0/16:1(9Z)) + Carbon dioxide (PW_R003865)
PS(14:0/19:0) + Hydrogen ion => PE(14:0/18:1(9Z)) + Carbon dioxide (PW_R003867)
PS(16:0/19:iso) + Hydrogen ion => PE(16:0/19:0cycw8c) + Carbon dioxide (PW_R003869)
PS(14:0/18:1(9Z)) + Hydrogen ion => PE(14:0/18:1(9Z)) + Carbon dioxide (PW_R003872)
L-Homocysteine + S-Methylmethionine => Hydrogen ion + 2 L-Methionine (PMID 21988831)
PS(16:1(9Z)/18:1(9Z)) + Hydrogen ion => PE(16:1(9Z)/18:1(9Z)) + Carbon dioxide (PW_R003877)
PS(16:1(9Z)/19:iso) + Hydrogen ion => PE(16:1(9Z)/19:iso) + Carbon dioxide (PW_R003879)
PS(17:0/18:1(11Z)) + Hydrogen ion => PE(17:0/18:1(11Z)) + Carbon dioxide (PW_R003885)
PS(18:1(9Z)/18:1(9Z)) + Hydrogen ion => PE(18:1(9Z)/18:1(9Z)) + Carbon dioxide (PW_R003887)
PS(18:1(9Z)/19:iso) + Hydrogen ion => PE(18:1(9Z)/19:iso) + Carbon dioxide (PW_R003889)
PS(17:0cycw7c/19:iso) + Hydrogen ion => PE(17:0cycw7c/19:iso) + Carbon dioxide (PW_R003893)
Hydrogen ion + PS(19:0cycv8c/19:iso) => Carbon dioxide + PE(19:0cycv8c/19:iso) (PW_R003895)
PS(15:0cyclo/19:iso) + Hydrogen ion => PE(15:0cyclo/19:iso) + Carbon dioxide (PW_R003898)
PS(15:0cyclo/14:0(3-OH)) + Hydrogen ion => PE(15:0cyclo/14:0(3-OH)) + Carbon dioxide (PW_R003901)
S-Adenosylmethionine + L-Homocysteine + S-Methylmethionine <=> S-Adenosylhomocysteine + Hydrogen ion + L-Methionine (R00650; PMID 21988831)
PS(14:0/17:0) + Hydrogen ion => PE(14:0/17:0cycw7c) + Carbon dioxide (PW_R003903)
PS(17:0/17:0) + Hydrogen ion => PE(17:0cycw7c/17:0cycw7c) + Carbon dioxide (PW_R003905)